DCN1-like protein 4/5
KEGG ortholog K17824
Symbol: DCUN1D4_5

## Genes in model organisms
* Homo sapiens (human): DCUN1D4, DCUN1D5
* Mus musculus (house mouse): Dcun1d4, Dcun1d5
* Drosophila melanogaster (fruit fly): SCCRO4
* Arabidopsis thaliana (thale cress): AT1G15860
* Rattus norvegicus (rat): Dcun1d5, Dcun1d4
* Oryza sativa japonica (Japanese rice): 9269029
